Relations between molecules in a Homo sapiens pathway from INOH.
These relations were computed from reaction records, so a cited paper may support only one of the underlying steps. Where INOH names a whole class, such as kinases, every member is listed, tested or not.

Each of 5-O-phosphono-alpha-D-ribofuranosyl diphosphate, IMP is consumed under control of HPRT1.
hypoxanthine is consumed under control of HPRT1 [PMID 1282899, 2738157, 3008106, 6093778, 6300847, 6853490 and 3 more].
Each of 5-O-phosphono-alpha-D-ribofuranosyl diphosphate, hypoxanthine is used to produce IMP.
IMP is used to produce 5-O-phosphono-alpha-D-ribofuranosyl diphosphate, hypoxanthine.
HPRT1 controls production of 5-O-phosphono-alpha-D-ribofuranosyl diphosphate, IMP, hypoxanthine.
Diphosphate reacts with IMP.
5-O-phosphono-alpha-D-ribofuranosyl diphosphate reacts with hypoxanthine.

Genes (1): HPRT1
Small molecules (4): 5-O-phosphono-alpha-D-ribofuranosyl diphosphate; Diphosphate; IMP; hypoxanthine

Pathway: IMP + Pyrophosphate = Hypoxanthine + D-5-Phospho-ribosyl 1-diphosphate ( Purine nucleotides and Nucleosides metabolism )